11-ketotestosterone
Gnathopogon caerulescens, Comparative Toxicogenomics Database, MeSH C003600

Effects on cell and tissue processes:
- 11-ketotestosterone results in increased androgen receptor signaling pathway, in Sertoli Cells (PMID 23770217)
